Organism: Oceanobacillus iheyensis (strain DSM 14371 / CIP 107618 / JCM 11309 / KCTC 3954 / HTE831)

Sub-pathway: NH(3) and pyruvate from L-alanine
Step 1 of 1: Alanine dehydrogenase, gene ald (OB3225), UniProt Q8CX61, EC 1.4.1.1
  L-alanine + NAD(+) + H2O = pyruvate + NH4(+) + NADH + H(+) [RHEA:18405]
  Location: Cytoplasm

Pathway: L-alanine degradation via dehydrogenase pathway (amino-acid degradation) in Oceanobacillus iheyensis (strain DSM 14371 / CIP 107618 / JCM 11309 / KCTC 3954 / HTE831).
